Phenylglyoxal
organism not stated, Comparative Toxicogenomics Database, MeSH D010658

Phenylglyoxal results in decreased activity of protein:
- SLC34A1 (PMID 12029367)
